PPM1B: innate immunity interactions
Curated in InnateDB. Organism: Homo sapiens.

IKBKB physically interacts with PPM1B (physical interaction). anti tag coimmunoprecipitation, kidney cell line, PMID 14585847; coimmunoprecipitation, epithelial cell, cervical cancer cell line, PMID 14585847; enzymatic study, PMID 14585847
IKBKG physically interacts with PPM1B (physical interaction). anti tag coimmunoprecipitation, kidney cell line, PMID 14585847
IKBKG physically interacts with PPM1B (physical interaction). coimmunoprecipitation, epithelial cell, cervical cancer cell line, PMID 14585847
PPM1B physically interacts with CHUK (physical interaction). anti tag coimmunoprecipitation, kidney cell line, PMID 14585847; dephosphorylation reaction, epithelial cell, cervical cancer cell line, PMID 14585847
PPM1B physically interacts with CHUK (physical interaction; PPM1B as enzyme, CHUK as enzyme target). anti tag coimmunoprecipitation, kidney cell line, PMID 14585847; dephosphorylation reaction, epithelial cell, cervical cancer cell line, PMID 14585847
PPM1B physically interacts with MAP3K7 (physical interaction). anti tag coimmunoprecipitation, fibroblast, kidney, PMID 11104763; coimmunoprecipitation, kidney cell line, PMID 11104763; pull down, PMID 11104763
Phosphorylation of IKBKB by PPM1B (dephosphorylation; IKBKB as enzyme target, PPM1B as enzyme). in gel phosphatase assay, PMID 14585847
Phosphorylation of MAP3K7 by PPM1B (dephosphorylation; MAP3K7 as enzyme target, PPM1B as enzyme). in gel phosphatase assay, PMID 11104763
YWHAE interacts with PPM1B (physical association). anti tag coimmunoprecipitation, epithelial cell, embryonic kidney cell line, PMID 20462248; affinity chromatography technology, PMID 20462248